sorbitol biosynthesis II

Source: MetaCyc pathway diagram

Processes:
1. D-glucopyranose + keto-D-fructose => D-glucono-1,5-lactone + D-sorbitol
   catalysed by: Gfo
2. D-glucono-1,5-lactone + H2O => D-gluconate + H+
   catalysed by: Gnl; L-galactono-γ-lactonase / D-galactono-γ-lactonase / gluconolactonase (inhibited by EDTA)
3. ATP + D-gluconate => D-gluconate 6-phosphate + H+ + ADP
   catalysed by: gluconate kinase; C9orf103; IdnK; GntK

Identifier: PWY-5530
